Relations of Homo sapiens RUNX1-IT1 in Comparative Toxicogenomics Database, through Pathway Commons

RUNX1-IT1 is affected by 2,3,7,8-tetrachlorodibenzodioxine [PMID 17101203]; benzo[a]pyrene [PMID 27901495]; calcitriol [PMID 16002434]; nickel atom [PMID 24768652, 25583101]; paracetamol [PMID 26690555].